MNXR163134: Transport of TyrArgSer, Extracellular

Reaction: PMF (MNXM01) [side 1] + Tyrosyl-Arginyl-Serine (MNXM744960) [side 1] = PMF (MNXM01) [side 2] + Tyrosyl-Arginyl-Serine (MNXM744960) [side 2]
Mass and charge balanced. Transport between compartments.
Compounds:
- PMF (MNXM01; mnx:PMF), H, charge 1, SMILES [H+]
- Tyrosyl-Arginyl-Serine (MNXM744960; biggM:tyrargser), C18H29N6O6, charge 1, SMILES NC(=[NH2+])NCCC[C@H](NC(=O)[C@H](N)CC1=CC=C(O)C=C1)C(=O)N[C@H](CO)C(=O)O

The same reaction in each source database:
- BiGG TYRARGSERt (Transport of TyrArgSer, Extracellular): H+ [cytosol] + Tyrosyl-Arginyl-Serine [cytosol] = H+ [extracellular] + Tyrosyl-Arginyl-Serine [extracellular]
- VMH TYRARGSERt: h [extracellular] + Tyrosyl-Arginyl-Serine [extracellular] => h [cytosol] + Tyrosyl-Arginyl-Serine [cytosol]
